Transport of Manganese

Functional roles, each with the reactions it catalyses.

Manganese ABC transporter, ATP-binding protein SitB
  H2O [inside] + ATP [inside] + Mn2+ [outside] => ADP [inside] + Phosphate [inside] + Mn2+ [inside] + H+ [inside] (rxn05149)
Manganese ABC transporter, inner membrane permease protein SitC
  H2O [inside] + ATP [inside] + Mn2+ [outside] => ADP [inside] + Phosphate [inside] + Mn2+ [inside] + H+ [inside] (rxn05149)
Manganese ABC transporter, inner membrane permease protein SitD
  H2O [inside] + ATP [inside] + Mn2+ [outside] => ADP [inside] + Phosphate [inside] + Mn2+ [inside] + H+ [inside] (rxn05149)
Manganese ABC transporter, periplasmic-binding protein SitA
  H2O [inside] + ATP [inside] + Mn2+ [outside] => ADP [inside] + Phosphate [inside] + Mn2+ [inside] + H+ [inside] (rxn05149)
Manganese transport protein MntH
  Mn2+ [outside] + H+ [outside] <=> Mn2+ [inside] + H+ [inside] (rxn05618)

Class: Membrane Transport